NUBPL
Organism: Homo sapiens

Complexes listed under this subunit:
1. HT_DM_Cluster516: GGT1, GGT5, GGTLC2, NUBPL, GGTLC1 [Compleat; PMID 22036573]